# ATP2A2
Organism: Homo sapiens

Complexes listed under this subunit:
1. SERCA-PLN complex: ATP2A2, PLN [CORUM; PMID 26292938]
2. ILK-SERCA2A-PLN complex: ATP2A2, PLN, ILK [CORUM; PMID 25208486]
3. SLN-PLN-SERCA2A complex: SLN, ATP2A2, PLN [CORUM; PMID 24358354]
4. HT_SC_Cluster325: ATP2A1, ATP2C2, ATP2A2, ATP2C1, ATP2A3, PISD [Compleat]